ZNF205: pathway-derived functional interactions
Reactome functional interaction network. Organism: Homo sapiens.

- ZNF205 is acted on by [expression control] GABPA.